bufalin
Rattus norvegicus, Comparative Toxicogenomics Database, MeSH C022777

Effects on cell and tissue processes:
- bufalin results in increased regulation of blood pressure, in Cardiovascular System (PMID 8282340)
